Relations of Homo sapiens ZNF77 in Comparative Toxicogenomics Database, through Pathway Commons
Gene-to-gene relations here were derived automatically, often by joining two papers through a shared chemical. They need not mean that one gene acts on the other.

ZNF77 has its expression controlled by NOG [PMID 27188386].
ZNF77 is affected by (-)-epigallocatechin 3-gallate [PMID 22079256]; 15-acetyldeoxynivalenol [PMID 23792671]; 2,3,7,8-tetrachlorodibenzodioxine [PMID 29704546]; CH-223191 [PMID 29704546]; Copper [PMID 24690739]; N(alpha)-methyl-L-tryptophan [PMID 31054353]; acrylamide [PMID 32763439]; all-trans-retinoic acid [PMID 23724009]; beryllium sulfate [PMID 16314022]; bisphenol A [PMID 31601247]; cyclosporin A [PMID 25562108]; disulfiram [PMID 24690739]; dorsomorphin [PMID 27188386]; doxorubicin [PMID 29803840]; formaldehyde [PMID 23649840]; methylparaben [PMID 31745603]; phenylmercury acetate [PMID 26272509, 27188386]; potassium chromate [PMID 22079256]; sodium arsenite [PMID 25879800]; sunitinib [PMID 31533062]; trichostatin A [PMID 24935251]; valproic acid [PMID 28001369, 29154799].